HDL clearance

Organism: Homo sapiens
Source: Reactome R-HSA-8964011; GO: high-density lipoprotein particle clearance (GO:0034384)

Parent pathway: Plasma lipoprotein clearance

Clearance of circulating HDL particles involves particle binding to cell-surface SR-BI receptors, particle disassembly with rlease of pre-beta HDL (Silver & Tall 2001), and uptake of the latter mediated by cell-surface CUBN:AMN complex (Kozyraki et al. 1999).
Evidence (PubMed): 11561168, 10371504

Steps, following the curated links (steps without a link are placed after those that make their inputs):

Step 1. apoA-I binds to CUBN:AMN
Extracellular apoA-I protein binds to the CUBN (cubilin) subunit of the CUBN:AMN complex associated with the plasma membrane. In the body, this complex is found on the apical surfaces of kidney glomerular cells, where it mediates binding and endocytosis of proteins in the glomerular filtrate, and on the apical surfaces of enterocytes, where it mediates uptake of several vitamins complexed with carrier proteins (notably vitamin B12 (cobalamin):intrinsic factor) (Kozyraki et al. 1999; Fyfe et al. 2004).
APOA1(25-267) [extracellular region] + CUBN:AMN [plasma membrane] => apoA-I:CUBN:AMN complex [plasma membrane]
Where:
  CUBN:AMN = complex of AMN, 3 CUBN
  apoA-I:CUBN:AMN complex = complex of APOA1(25-267), CUBN:AMN
Evidence (PubMed): 17652309, 10371504
Followed by: step 2

Step 2. Endocytosis and degradation of apoA-I (degradation)
ApoA-I bound to CUBN:AMN on the cell surface is endocytosed, moved to lysosomes, and degraded (Kozyraki et al. 1999). It is not known whether the CUBN:AMN complex is also degraded or recycled to the cell surface.
apoA-I:CUBN:AMN complex => (degraded)
Location: plasma membrane
Evidence (PubMed): 10371504

Step 3. spherical HDL and SR-BI receptor form a complex at the cell surface
An extracellular spherical HDL particle binds to the plasma membrance-associated SR-BI receptor with high affinity (Murao et al. 1997). In the body SR-BI receptors are abundant on the surfaces of steroidogenic cells in the adrenal glands and gonads, and on hepatocytes. SR-BI thus appears to play a central role in cholesterol uptake for steroid hormone synthesis and for bile acid synthesis and cholesterol excretion (Rigotti et al. 2003; Silver and Tall 2001).
spherical HDL [extracellular region] + SCARB1-2 [plasma membrane] => spherical HDL:SR-BI complex [plasma membrane]
Where:
  spherical HDL = complex of 160 CHEST, 4 APOA1(25-267), 140 PL, 20 TAGs, 40 CHOL
  CHEST = cholesteryl ester
  PL = phospholipid
  TAGs = triglyceride
  CHOL = cholesterol
  spherical HDL:SR-BI complex = complex of spherical HDL, SCARB1-2
Evidence (PubMed): 12788804, 9211901, 11561168
Followed by: step 4

Step 4. Disassembly of SR-BI-bound spherical HDL
Spherical HDL particles bound to the cell-surface SR-BI receptor are disassembled, with the release of pre-beta HDL (essentially apoA-I lipoprotein with a few molecules of bound lipid) and the cellular uptake of the bulk of the HDL-associated cholesterol, cholesterol esters, phospholipids, and triacylglycerols. The specificity and efficiency of this process has been demonstrated through a variety of studies in tissue culture model systems (Rigotti et al. 2003; Silver and Tall 2001). The process is annotated here as a concerted event occuring at the cell surface but its molecular details remain incompletely defined and it is possible that the HDL particle is internalized while undergoing disassembly.
spherical HDL:SR-BI complex [plasma membrane] => 156 cholesterol ester [plasma membrane] + 134 PL [plasma membrane] + 20 TAGs [plasma membrane] + SCARB1-2 [plasma membrane] + 38 CHOL [plasma membrane] + 2 lipid-poor apoA-I [extracellular region]
Where:
  cholesterol ester = cholesteryl ester
  lipid-poor apoA-I = complex of 2 CHEST, 2 APOA1(25-267), 3 PL, CHOL
Evidence (PubMed): 12788804, 11561168
Leads on, in another pathway, to: pre-beta HDL binds membrane-associated cholesterol and phospholipid to form a discoidal HDL particle (in HDL assembly)

Step 5. HDLBP binds HDL
Vigilin (HDL-binding protein, HDLBP) predominantly resides on most human cell membranes and binds high-density lipoproteins (HDLs). Although its role remains unclear, Vigilin may mediate removal of excess intracellular cholesterol (Bocharov et al. 2001).
spherical HDL [extracellular region] + HDLBP [plasma membrane] => HDLBP:HDL [plasma membrane]
Where:
  HDLBP:HDL = complex of spherical HDL, HDLBP
Evidence (PubMed): 11284697

Genes (5): AMN, APOA1, CUBN, HDLBP, SCARB1